Autographiviridae endonuclease VII
KEGG ortholog K27286

Functional classification
  KEGG Orthology (KO) > Not Included in Pathway or Brite > Unclassified: genetic information processing > Viral proteins
